hsa-miR-1224-3p
Homo sapiens, DIANA-TarBase

Experimentally supported targets (65):
TRAPPC9 GOLGA2 ATP2B1 HIVEP3 SLC37A4 ALG3 POGZ LMNA TAF1C FAM177A1 MCFD2 ORAI2 NDRG1 KLF16 PTMA LMO1 SLC6A6 ZNF532 NOP58 SMAD2 SERINC1 APBB2 CHI3L1 PRELID1 LPP
SPEN BRPF1 ZNF3 NOVA2 USP36 PRAF2 CAMSAP1 SMG5 TRIM56 MPRIP ZNF226 MYADM NFIC PFN2 CLIP2 DSTN KDM3A SMAD3 HSPA5 SEC23B CAP1 B2M CACNB2 ALPK3 BLOC1S6
SBF1 SNX19 BRI3 U2AF1 ATP2A3 RAB11FIP1 LENG8 SYT13 TAGLN2 FURIN RNF10 FAAH CHD8 CCAR2 PBXIP1
